Automatic matches of the figure's words to Homo sapiens gene names (unchecked): PTCH1, SMO, MIR205HG, MIR205

Caption: The photo shows the signaling pathways in which each long non-coding factor interacts through the Hedgehog signaling pathway (By Figdraw.)
Paper: Research progress on the development and progression of long non-coding RNA in upper gastrointestinal adenocarcinoma. Haitao Wei, et al. Discov Oncol. 2025 Dec;16(NA). PMC12127259, F4
Pathway figure: Photo shows the signaling pathways in which each long non-coding factor interacts through the Hedgehog signaling pathway (By Figdraw
